MNXR175545: Alpha-Linolenic acid:CoA ligase (AMP-forming)

Reaction: (9Z,12Z,15Z)-octadecatrienoyl-CoA + diphosphate + AMP = (9Z,12Z,15Z)-octadecatrienoate + ATP + CoA
Mass and charge balanced.
Compounds:
- (9Z,12Z,15Z)-octadecatrienoyl-CoA (MNXM1104785; chebi:74034), C39H60N7O17P3S, charge -4, SMILES CC/C=C\C/C=C\C/C=C\CCCCCCCC(=O)SCCNC(=O)CCNC(=O)[C@H](O)C(C)(C)COP(=O)([O-])OP(=O)([O-])OC[C@H]1O[C@@H](N2C=NC3=C2N=CN=C3N)[C@H](O)[C@@H]1OP(=O)([O-])[O-]
- diphosphate (MNXM11; chebi:33019), HO7P2, charge -3, SMILES [H]OP(=O)([O-])OP(=O)([O-])[O-]
- AMP (MNXM728294; chebi:456215), C10H12N5O7P, charge -2, SMILES NC1=NC=NC2=C1N=CN2[C@@H]1O[C@H](COP(=O)([O-])[O-])[C@@H](O)[C@H]1O
- (9Z,12Z,15Z)-octadecatrienoate (MNXM1108303; chebi:32387), C18H29O2, charge -1, SMILES CC/C=C\C/C=C\C/C=C\CCCCCCCC(=O)[O-]
- ATP (MNXM3; chebi:30616), C10H12N5O13P3, charge -4, SMILES NC1=NC=NC2=C1N=CN2[C@@H]1O[C@H](COP(=O)([O-])OP(=O)([O-])OP(=O)([O-])[O-])[C@@H](O)[C@H]1O
- CoA (MNXM727276; chebi:57287), C21H32N7O16P3S, charge -4, SMILES CC(C)(COP(=O)([O-])OP(=O)([O-])OC[C@H]1O[C@@H](N2C=NC3=C2N=CN=C3N)[C@H](O)[C@@H]1OP(=O)([O-])[O-])[C@@H](O)C(=O)NCCC(=O)NCCS
EC numbers: 6.2.1.3 (long-chain-fatty-acid--CoA ligase)

The same reaction in each source database:
- BiGG FACOAL1832 (Alpha-Linolenic acid:CoA ligase (AMP-forming)): AMP C10H12N5O7P + Diphosphate + Alpha-Linolenoyl-CoA = ATP C10H12N5O13P3 + Coenzyme A + Alpha-Linolenic acid, C18:3, n-3
- BiGG RE3114R (Long-Chain-Fatty-Acid- Coenzyme A Ligase): AMP C10H12N5O7P + Diphosphate + Alpha-Linolenoyl-CoA = Coenzyme A + ATP C10H12N5O13P3 + Alpha-Linolenic acid, C18:3, n-3
- MetaCyc LINOLENOYL-RXN: alpha-linolenate + ATP + coenzyme A => alpha-linolenoyl-CoA + diphosphate + AMP
- Rhea 44936: (9Z,12Z,15Z)-octadecatrienoate + ATP + CoA = (9Z,12Z,15Z)-octadecatrienoyl-CoA + AMP + diphosphate
- ModelSEED rxn20045 (LINOLENOYL-RXN.c): PPi + AMP + H+ + alpha-Linolenoyl-CoA = ATP + CoA + Linolenate
- VMH FACOAL1832: ATP + Coenzyme A + alpha-linolenate => AMP + Diphosphate + alpha-Linolenoyl-CoA
- VMH RE3114R: ATP + Coenzyme A + alpha-linolenate => AMP + Diphosphate + alpha-Linolenoyl-CoA
